Pathway figure: From kitchen to clinic: Pharmacotherapeutic potential of common spices in Indian cooking in age-related neurological disorders
Paper: From kitchen to clinic: Pharmacotherapeutic potential of common spices in Indian cooking in age-related neurological disorders. Narges Norouzkhani, et al. Front Pharmacol. 2022;13:960037. PMC9685814, F2
Automatic matches of the figure's words to Homo sapiens gene names (unchecked): BDNF, ACHE, BCHE
Automatic matches of the figure's words to Mus musculus gene names (unchecked): Bdnf, Ache, Bche, nr

Caption: Alzheimer’s disease (AD), as a neurodegenerative disease, is the most common form of dementia. Common Indian spices such as cardamom, black pepper, fenugreek, fennel, coriander, and cumin all have neuroprotective effects in AD through inhibition of amyloid (Aβ) plaques formation, inflammation, and NF-κB pathway, MAO formation, H2O2 and ROS formation, and butyrylcholinesterase (BChE) and acetylcholinesterase (AChE) activity. These components can also induce NMDA (N-methyl-D-aspartate) receptor function, glutathione peroxidase (GPX) activity, and Nrf2 and BDNF transcription.
